Reaction: H2O + Val-Pro-Arg-7-Amino-4-methylcoumarin <-> Val-Pro-Arg + 7-Amino-4-methylcoumarin (SABIO-RK)

Homo sapiens: Serine endopeptidases (EC 3.4.21).
  - Val-Pro-Arg-7-Amino-4-methylcoumarin + H2O => Val-Pro-Arg + 7-Amino-4-methylcoumarin; rate law Michaelis-Menten; recombinant; pH 7.3, 37 °C; Km(Val-Pro-Arg-7-Amino-4-methylcoumarin) 0.000271 ± 3e-05 M, concentration(Val-Pro-Arg-7-Amino-4-methylcoumarin) 6e-05 to 0.003 M, kcat/Km(Val-Pro-Arg-7-Amino-4-methylcoumarin) 1407 M^-1 s^-1, concentration(unknown compound) 1.2e-08 M, kcat 0.38 s^-1